Organism: Mus musculus
Source: PhosphoSitePlus regulatory sites

Modified sites with a known effect (3):
- S149 phosphorylation: FTIKRFRsLPVRLLE | domain M-inducer_phosp | function: intracellular localization | process: cell cycle regulation | PMID 21212267; 22348958
- S321 phosphorylation: QRLFRSPsMPCSVIR | domain M-inducer_phosp | function: intracellular localization; phosphorylation | process: cell cycle regulation | PMID 18633139; 21212267; 22348958
- S351 phosphorylation: VQSKRRKsVTPLEEQ | domain M-inducer_phosp | process: cell cycle regulation; cytoskeletal reorganization | note: promotes meiotic resumption | PMID 17554083; 25349079

Protein: Cdc25b (cell division cycle 25B)
Protein type: EC 3.1.3.48; Motility/polarity/chemotaxis; Nuclear receptor co-regulator; PHOSPHATASE; Protein phosphatase, dual-specificity
UniProt: P30306
